NalD (nalD, PA3574)

Organism: Pseudomonas aeruginosa PAO1
Location: Cytoplasmic
General function: negative regulation of transport, negative regulation of transcription, DNA-templated, negative regulation of transporter activity, negative regulation of transmembrane transport
Specific function: DNA binding, transcription regulatory region DNA binding

Gene Ontology:
Function: DNA binding; transcription regulatory region DNA binding
Process: negative regulation of transport; negative regulation of transcription, DNA-templated; negative regulation of transporter activity; negative regulation of transmembrane transport